Gluten-reactive CD4+ T cells, activation
Key event 2260, AOP-Wiki

Level of organisation: Cellular
Cell type: T cell
Organ: duodenum
Component: process T cell activation involved in immune response (GO:0002286), object T cell (CL:0000084), action occurrence
Upstream events: Innate immune response, activation
Downstream events: Gluten-reactive B cells and transglutaminase 2-reactive B cells, activation
Taxa (evidence): human
Life stages: All life stages
Sex: Unspecific

Part of:
- Gluten-driven immune activation leading to celiac disease in genetically predisposed individuals (AOP 524, as key event)

How it works:
In the intestinal mucosa of celiac disease patients, gluten-specific CD4+ T cells recognize gliadin antigens, particularly those deamidated by the tissue transglutaminase enzyme (TG2) (Lundin et al., 1993; Arentz-Hansen et al., 2000). These antigens are presented by antigen-presenting cells (APCs) expressing HLA-DQ2 or HLA-DQ8 molecules (Arentz-Hansen et al., 2000; Broughton et al., 2012). Antigen presentation activates the gluten-specific CD4+ T cells, initiating a cascade of immune responses.
Upon activation, gluten-specific CD4+ T cells undergo rapid clonal expansion and differentiation into a pro-inflammatory population that secretes cytokines such as interferon-gamma (IFNγ) and tumor necrosis factor-alpha (TNFα) (Nilsen et al., 1998). Additionally, B cells with B cell receptors (BCRs) specific for TG2-gliadin complexes can present these complexes to gluten-specific CD4+ T cells, further stimulating their activation (Di Niro et al., 2012).
The release of IFNγ upregulates the expression of HLA class II molecules on APCs, enhancing the efficiency of gluten peptide presentation (Meresse et al., 2006). This creates a feedback loop that amplifies antigen presentation and intensifies the T cell-mediated immune response to gluten.

How it is measured or detected:
- Isolation from Intestinal Biopsies: Gluten-reactive T cells can be isolated from patients with celiac disease but not from healthy controls.
- T Cell Activation Measured by Phenotyping: Activated T cells, specifically CD25+ (expressing the IL-2 receptor α-chain), can be identified through phenotyping. When small intestinal biopsies from celiac disease patients on a gluten-free diet are challenged ex vivo with gluten, CD4+ T cells in the lamina propria become activated and express CD25 (Lundin et al., 1993).
- Proliferation Assays: Proliferation assays are performed using antigen-presenting cells (APCs), specific peptides or digested gliadin, and T cells labeled with a marker such as tritiated thymidine (³H). After incubation, plates are harvested, and the incorporation of ³H is measured to assess T cell proliferation (Arentz-Hansen et al., 2000, Broughton et al., 2012, Fallang et al., 2009).
- In Vitro T/B-Cell Cooperation Assay: T/B-cell cooperation is assessed by culturing A20 B-cells with TCR transfectants in the presence of various complexes and conditions. Murine IL-2 secretion, a marker of T cell activation, is measured by ELISA as the readout (Di Niro et al., 2012).
- Additional Applications of ELISA: ELISA is also used to quantify cytokines in biopsies, providing insights into immune responses (Nilsen et al., 1998).
- Quantification of Cytokine mRNA Expression: Competitive PCR is employed to compare cytokine production at the mRNA level. mRNA is reverse-transcribed, amplified by PCR, and visualized on agarose gels. Band intensities are analyzed to determine the ratios of cytokine expression (Nilsen et al., 1998).

Taxonomic applicability:
Homo sapiens

References:
-
Arentz-Hansen H, Körner R, Molberg Ø, Quarsten H, Vader W, Kooy YMC, Lundin KEA, Koning F, Roepstorff P, Sollid LM, McAdam S. (2000). The intestinal T cell response to α-gliadin in adult celiac disease is focused on a single deamidated glutamine targeted by tissue transglutaminase. J Exp Med. 191:603-612.
-
Broughton SE, Petersen J, Theodossis A, Scally SW, Loh KL, Thompson A, van Bergen J, Kooy-Winkelaar Y, Henderson KN, Beddoe T, Tye-Din JA, Mannering SI, Purcell AW, McCluskey J, Anderson RP, Koning F, Reid HH, Rossjohn J. (2012). Biased T cell receptor usage directed against human leukocyte antigen DQ8-restricted gliadin peptides is associated with celiac disease. Immunity. 37:611-621.
-
Di Niro R, Mesin L, Zheng NY, Stamnaes J, Morrissey M, Lee JH, Huang M, Iversen R, du Pré MF, Qiao SW, Lundin KE, Wilson PC, Sollid LM. (2012). High abundance of plasma cells secreting transglutaminase 2-specific IgA autoantibodies with limited somatic hypermutation in celiac disease intestinal lesions. Nat Med. 18:441-445.
-
Fallang LE, Bergseng E, Hotta K, Berg-Larsen A, Kim CY, Sollid LM. (2009). Differences in the risk of celiac disease associated with HLA-DQ2.5 or HLA-DQ2.2 are related to sustained gluten antigen presentation. Nat Immunol. 10:1096-1101.
-
Lundin KE, Scott H, Hansen T, Paulsen G, Halstensen TS, Fausa O, Thorsby E, Sollid LM. (1993). Gliadin-specific, HLA-DQ(alpha 10501,beta 10201) restricted T cells isolated from the small intestinal mucosa of celiac disease patients. J Exp Med. 178:187-196.
-
Meresse B, Curran SA, Ciszewski C, Orbelyan G, Setty M, Bhagat G, Lee L, Tretiakova M, Semrad C, Kistner E, Winchester RJ, Braud V, Lanier LL, Geraghty DE, Green PH, Guandalini S, Jabri B. Reprogramming of CTLs into natural killer-like cells in celiac disease. J Exp Med 2006;203:1343-1355.
-
Molberg Ø, Kett K, Scott H, Thorsby E, Sollid LM, Lundin KE. (1997). Gliadin specific, HLA DQ2-restricted T cells are commonly found in small intestinal biopsies from coeliac disease patients, but not from controls. Scand J Immunol. 46:103-109.
-
Molberg Ø, McAdam SN, Körner R, Quarsten H, Kristiansen C, Madsen L, Fugger L, Scott H, Noren O, Roepstorff P, Lundin KE, Sjöström H, Sollid LM. (1998). Tissue transglutaminase selectively modifies gliadin peptides that are recognized by gut-derived T cells in celiac disease. Nat Med. 4:713-717.
-
Nilsen EM, Jahnsen FL, Lundin KE, Johansen FE, Fausa O, Sollid LM, Jahnsen J, Scott H, Brandtzaeg P. (1998). Gluten induces an intestinal cytokine response strongly dominated by interferon gamma in patients with celiac disease. Gastroenterology. 115:551-563.